Organism: Wolbachia pipientis subsp. Culex pipiens (strain wPip)

Sub-pathway: glycine from L-serine
Step 1 of 1: Serine hydroxymethyltransferase, gene glyA (WP0836), UniProt B3CM26, EC 2.1.2.1
  (6R)-5,10-methylene-5,6,7,8-tetrahydrofolate + glycine + H2O = (6S)-5,6,7,8-tetrahydrofolate + L-serine [RHEA:15481]
  Cofactors: pyridoxal 5'-phosphate
  Location: Cytoplasm
  Function: Catalyzes the reversible interconversion of serine and glycine with tetrahydrofolate (THF) serving as the one-carbon carrier. This reaction serves as the major source of one-carbon groups required for the biosynthesis of purines, thymidylate, methionine, and other important biomolecules. Also exhibits THF-independent aldolase activity toward beta-hydroxyamino acids, producing glycine and aldehydes, via a retro-aldol mechanism.
  Evidence for the pathway: by sequence model

Pathway: glycine biosynthesis (amino-acid biosynthesis) in Wolbachia pipientis subsp. Culex pipiens (strain wPip).
